PLA2G5: pathway-derived functional interactions
Reactome functional interaction network. Organism: Homo sapiens.

PLA2G5 is inhibited by (-) [inhibition] PLA2R1.